Possible Homo sapiens genes, matched automatically to the figure's text: MAT2A, GNMT, SARDH, BHMT, AHCY, CBS

Caption: Summary of effects of TCDD on OCM gene expression and metabolites. (a) OCM pathway schematic depicting dose response effects of TCDD on gene expression (green rectangles labelled A–H) and metabolite levels (black rounded rectangles labelled 1–11) in male C57BL/6 mice at 28 days repeated TCDD exposure. Gene expression and metabolite levels were determined by RNA-seq or LC–MS/MS, respectively. Homocysteine levels were not determined (N.D.). The Log2(fold change) range is denoted on left y-axis of each box and the bar colors represents red as induced and blue as repressed. (b) OCM pathway schematic depicting changes in gene expression and metabolite levels in male C57BL/6 mice orally gavaged with sesame oil vehicle or 30 µg/kg TCDD every 4 days for 28 days. Inhibition or activation of enzymes in pathway are indicated by grey dashed lines. Changes in genes expression and metabolite levels were determined by RNA-seq or LC–MS/MS, respectively. Green boxes represent genes and black circles represent metabolites. The Log2(fold change) represents red as induced and blue as repressed. Official gene name and symbol: (a) Mat1a S-adenosylmethionine synthase isoform 1a, (b) Mat2a S-adenosylmethionine synthase isoform 2a, (c) Gnmt glycine N-methyltransferase, (d) Sardh sarcosine dehydrogenase, (e) Ahcy adenosylhomocysteinase, (f) Cbs cystathionine beta-synthetase, (g) Bhmt betaine homocysteine methyltransferase, (h) Slc1a5, 7a5, 7a7, 7a8, 16a9, 38a1, 38a2, and 43a2 solute carrier family.
Paper: 2,3,7,8-Tetrachlorodibenzo-p-dioxin (TCDD) dysregulates hepatic one carbon metabolism during the progression of steatosis to steatohepatitis with fibrosis in mice. Russell R. Fling, et al. Sci Rep. 2020;10:14831. PMC7481292, F5
Pathway figure: Summary of effects of TCDD on OCM gene expression and metabolites
